TRNA-queuosine biosynthesis in Pseudoalteromonas translucida (strain TAC 125)

Class: tRNA modification

Member: S-adenosylmethionine:tRNA ribosyltransferase-isomerase, gene queA (PSHAa0318), UniProt Q3ILB9, EC 2.4.99.17
  7-aminomethyl-7-carbaguanosine(34) in tRNA + S-adenosyl-L-methionine = epoxyqueuosine(34) in tRNA + adenine + L-methionine + 2 H(+) [RHEA:32155]
  Location: Cytoplasm
  Evidence for the pathway: by sequence model
Member: NADPH-dependent 7-cyano-7-deazaguanine reductase, gene queF (PSHAa1980), UniProt Q3IIT0, EC 1.7.1.13
  7-aminomethyl-7-carbaguanine + 2 NADP(+) = 7-cyano-7-carbaguanine + 2 NADPH + 3 H(+) [RHEA:13409]
  Location: Cytoplasm
  Evidence for the pathway: by sequence model
Member: Queuine tRNA-ribosyltransferase, gene tgt (PSHAa0319), UniProt Q3ILB8, EC 2.4.2.29
  7-aminomethyl-7-carbaguanine + guanosine(34) in tRNA = 7-aminomethyl-7-carbaguanosine(34) in tRNA + guanine [RHEA:24104]
  Cofactors: Zn(2+)
  Function: Catalyzes the base-exchange of a guanine (G) residue with the queuine precursor 7-aminomethyl-7-deazaguanine (PreQ1) at position 34 (anticodon wobble position) in tRNAs with GU(N) anticodons (tRNA-Asp, -Asn, -His and -Tyr). Catalysis occurs through a double-displacement mechanism. The nucleophile active site attacks the C1' of nucleotide 34 to detach the guanine base from the RNA, forming a covalent enzyme-RNA intermediate. The proton acceptor active site deprotonates the incoming PreQ1, allowing a nucleophilic attack on the C1' of the ribose to form the product. After dissociation, two additional enzymatic reactions on the tRNA convert PreQ1 to queuine (Q), resulting in the hypermodified nucleoside queuosine (7-(((4,5-cis-dihydroxy-2-cyclopenten-1-yl)amino)methyl)-7-deazaguanosine).
  Evidence for the pathway: by sequence model
